Sulfate/Sulfite Metabolism
Source: PathBank, through Pathway Commons. Organism: Homo sapiens.
Genes (7): BPNT1, CHST11, PAPSS2, SULT1A1, SULT1E1, SULT2B1, SUOX
Small molecules (14): 3'-phospho-5'-adenylyl sulfate; 5'-adenylyl sulfate; adenosine 3',5'-bismonophosphate; chondroitin D-glucuronate; chondroitin sulfate; estrone; estrone 3-sulfate; hydrogen peroxide; phenol; phenyl hydrogen sulfate; propan-1-ol; sotalol(1+); sulfate; sulfite
The pairs below are inferred automatically from reactions and complexes. Any citations are for those, not for the pair itself.

Relations between its molecules:
PAPSS2 catalyses a step that precedes the step catalysed by SULT1A1 [PMID 6950087, 8126143, 8697101, 9034160, 9463486, 9566739 and 14 more]; SULT1E1 [PMID 1588921, 2268288, 6950087, 7678732, 7779757, 8126143 and 18 more]; SULT2B1 [PMID 2268288, 8185618, 9576487, 9668121, 9771708, 9799594 and 7 more].
phenol is consumed under control of SULT1A1 [PMID 9034160, 12372849].
chondroitin D-glucuronate is consumed under control of CHST11.
sulfate is consumed under control of PAPSS2 [PMID 9576487, 9668121, 9714015, 9771708, 11931637, 12716056 and 1 more]; SUOX.
hydrogen peroxide is consumed under control of SUOX.
estrone is consumed under control of SULT1E1 [PMID 7678732, 7779757, 8185618, 11535246].
sulfite is consumed under control of SUOX [PMID 956383, 16475804, 17459792].
5'-adenylyl sulfate is consumed under control of PAPSS2.
3'-phospho-5'-adenylyl sulfate is consumed under control of BPNT1, CHST11, SULT1E1, SULT2B1; SULT1A1 [PMID 11425650].
propan-1-ol is consumed under control of SULT2B1.
phenol is used to produce adenosine 3',5'-bismonophosphate; phenyl hydrogen sulfate [PMID 9034160, 12372849].
chondroitin D-glucuronate is used to produce adenosine 3',5'-bismonophosphate, chondroitin sulfate.
sulfate is used to produce 5'-adenylyl sulfate, sulfite.
hydrogen peroxide is used to produce sulfite.
estrone is used to produce estrone 3-sulfate [PMID 7678732, 7779757, 8185618]; adenosine 3',5'-bismonophosphate.
sulfite is used to produce hydrogen peroxide, sulfate [PMID 16475804, 17459792].
5'-adenylyl sulfate is used to produce 3'-phospho-5'-adenylyl sulfate.
3'-phospho-5'-adenylyl sulfate is used to produce 5'-adenylyl sulfate, adenosine 3',5'-bismonophosphate, chondroitin sulfate, estrone 3-sulfate, phenyl hydrogen sulfate, sotalol(1+).
propan-1-ol is used to produce adenosine 3',5'-bismonophosphate, sotalol(1+).
BPNT1 controls production of 5'-adenylyl sulfate.
CHST11 controls production of adenosine 3',5'-bismonophosphate, chondroitin sulfate.
PAPSS2 controls production of 3'-phospho-5'-adenylyl sulfate, 5'-adenylyl sulfate.
SULT1A1 controls production of adenosine 3',5'-bismonophosphate; phenyl hydrogen sulfate [PMID 9034160, 12372849].
SULT1E1 controls production of estrone 3-sulfate [PMID 7678732, 7779757, 8185618]; adenosine 3',5'-bismonophosphate.
SULT2B1 controls production of adenosine 3',5'-bismonophosphate, sotalol(1+).
SUOX controls production of sulfate [PMID 956383, 14729666, 16475804, 17459792]; hydrogen peroxide [PMID 956383, 16475804, 17459792]; sulfite.
Each of phenol, chondroitin D-glucuronate, estrone reacts with 3'-phospho-5'-adenylyl sulfate.
sulfate reacts with hydrogen peroxide.
3'-phospho-5'-adenylyl sulfate reacts with propan-1-ol.